MNXR163259: Metabolism (Formation/Degradation) of ValVal

Reaction: 2 L-valine (MNXM199) = Valyl-Valine (MNXM744982) + H2O (WATER)
Mass and charge balanced.
Compounds:
- L-valine (MNXM199; chebi:57762), C5H11NO2, charge 0, SMILES CC(C)[C@H]([NH3+])C(=O)[O-]
- Valyl-Valine (MNXM744982; biggM:valval), C10H20N2O3, charge 0, SMILES CC(C)[C@H](NC(=O)[C@H](N)C(C)C)C(=O)O
- H2O (WATER; mnx:WATER), H2O, charge 0, SMILES [H]O[H]

The same reaction in each source database:
- BiGG VALVALr (Metabolism (Formation/Degradation) of ValVal): 2 L-Valine = H2O H2O + Valyl-Valine
- VMH VALVALr: Water + Valyl-Valine => 2 L-valine
